Thermospermine (cpd20917) in ModelSEED biochemistry

formula C10H29N4, charge 3, mass 202.0; SMILES [NH3+]CCCC[NH2+]CCCNCCC[NH3+]; InChIKey DODDBCGMRAFLEB-UHFFFAOYSA-Q

Synonyms: (4-azaniumylbutyl)({3-[(3- azaniumylpropyl)azaniumyl]propyl})azanium; 1,12-diamino-4,8-diazadodecane; N-{3-[(3-azaniumylpropyl)azaniumyl]propyl}butane-1,4-dizanium; N1-(3-(3-aminopropylamino)propyl)butane-1,4-diamine; thermosperminium tetracation

KEGG C19669; MetaCyc CPD-11647; ChEBI 59903

Formed in:
- Spermidine + S-Adenosylmethioninamine => 2 H+ + 5-Methylthioadenosine + Thermospermine (rxn16372, EC 2.5.1.79)
- H2O [inside] + ATP [inside] + Thermospermine [outside] => ADP [inside] + Phosphate [inside] + H+ [inside] + Thermospermine [inside] (rxn18666, EC 3.6.3.31)
Consumed in:
- H2O + O2 + H+ + Thermospermine => H2O2 + Spermidine + 3-Aminopropanal (rxn54357)